# GntR family transcriptional regulator, mannosyl-D-glycerate transport/metabolism system repressor
KEGG ortholog K11922
Symbol: mngR, farR

[Functional classification]
  KEGG Orthology (KO) > Brite Hierarchies > Protein families: genetic information processing > Transcription factors
  Transcription factors > Prokaryotic type > Helix-turn-helix > GntR family

[Genes in model organisms]
  Escherichia coli K-12 MG1655: mngR

[Cross-references]
  COG: COG2188

[References]
  Sampaio MM et al. Phosphotransferase-mediated transport of the osmolyte 2-O-alpha-mannosyl-D-glycerate in Escherichia coli occurs by the product of the mngA (hrsA) gene and is regulated by the mngR (farR) gene product acting as repressor. J Biol Chem 279:5537-48 (2004) doi:10.1074/jbc.M310980200
